Caption: Pathway of the planar cell polarity/Wnt signaling, the calcium-dependent Wnt signaling and the canonical Wnt/β-catenin signaling pathways in endometrial cancer.
Paper: Role of non‑coding RNA intertwined with the Wnt/β‑catenin signaling pathway in endometrial cancer (Review). Yanpeng Tian, et al. Mol Med Rep. 2023 Aug;28(2):150. PMC10308485, F1
Pathway figure: Non‑coding RNA intertwined with the Wnt/B‑catenin signaling pathway in endometrial cancer (Review)
